Relations of Homo sapiens TMPRSS3 in Comparative Toxicogenomics Database, through Pathway Commons
This database curates links between chemicals and genes. Its gene-to-gene pairs are inferred by rule, often only because both genes are linked to the same chemical, so the cited papers may not show a direct effect.

TMPRSS3 has its expression controlled by EGF [PMID 24758408]; ESR1 [PMID 18310284, 19059307]; ESR2 [PMID 18310284].
TMPRSS3 is affected by 17beta-estradiol [PMID 18310284, 19167446, 19619570, 20660070, 24758408, 31614463 and 1 more]; 2,3,7,8-tetrachlorodibenzodioxine [PMID 19619570]; CGP 52608 [PMID 28238834]; Enterolactone [PMID 19167446]; Resveratrol [PMID 19167446]; aflatoxin B1 [PMID 27153756]; aldehyde [PMID 25014914]; benzo[a]pyrene [PMID 27901495]; birabresib [PMID 35486664]; butanal [PMID 26079696]; coumestrol [PMID 18310284, 19167446]; cyclosporin A [PMID 20106945, 21632981, 25562108]; dicrotophos [PMID 28302478]; ethylparaben [PMID 37690743]; paracetamol [PMID 22230336]; pentanal [PMID 26079696]; perfluorooctanoic acid [PMID 36326898]; phytoestrogen [PMID 18310284]; pinosylvin [PMID 23333577]; progesterone [PMID 17404688, 20660070]; raloxifene hydrochloride [PMID 19059307]; sulforaphane [PMID 31838189]; tamoxifen [PMID 19059307]; tris(2-butoxyethyl) phosphate [PMID 29024780]; valproic acid [PMID 29154799].
TMPRSS3 is affected by zoledronic acid [PMID 24714768].
TMPRSS3 is in a complex with RORA.